A compound

Properties
- Formula: C42H72O36
- Exact mass: 1152.3803
- Mol weight: 1153.00

Reactions
- this compound + H2O <=> Cellohexaose + D-Glucose (R05141, EC 3.2.1.74)

This compound is Celloheptaose.
KEGG compound C06216

Comment
- Same as: G01455

Cross-references
- PubChem: 8462
- ChEBI: 3524
